Organisms with evidence: Methanothermobacter thermautotrophicus str. Delta H, Archaeoglobus fulgidus, Methanosarcina acetivorans
Source: MetaCyc
The source copy stores no step order; order and directions below are inferred from shared metabolites.

Steps:
1. glycerone phosphate + NAD(P)H + H+ => sn-glycerol 1-phosphate + NAD(P)+ (EC 1.1.1.261)
   enzyme: glycerol-1-phosphate dehydrogenase [Methanothermobacter thermautotrophicus], encoded by egsA (MTH_610); activated by Zn2+ (allosteric), K+ (allosteric)
2. sn-glycerol 1-phosphate + geranylgeranyl diphosphate => 3-(O-geranylgeranyl)-sn-glycerol 1-phosphate + diphosphate (EC 2.5.1.41)
   enzyme: phosphoglycerol geranylgeranyltransferase [Methanothermobacter thermautotrophicus], encoded by MTH_552; activated by Mn2+ (allosteric), Zn2+ (allosteric), Mg2+ (allosteric)
3. 3-(O-geranylgeranyl)-sn-glycerol 1-phosphate + geranylgeranyl diphosphate => 2,3-bis-O-(geranylgeranyl)-sn-glycerol 1-phosphate + diphosphate (EC 2.5.1.42)
   enzyme: geranylgeranylglycerol-phosphate geranylgeranyltransferase [Methanothermobacter thermautotrophicus], encoded by MTH_1098; activated by Mg2+ (allosteric); located in plasma membrane
4. 2,3-bis-O-(geranylgeranyl)-sn-glycerol 1-phosphate + 16 reduced ferredoxin [iron-sulfur] cluster + 16 H+ => 2,3-bis-O-phytanyl-sn-glycerol 1-phosphate + 16 oxidized ferredoxin [iron-sulfur] cluster (EC 1.3.7.11)
   enzyme: 2,3-di-O-geranylgeranyl-sn-glycerol 1-phosphate reductase [Archaeoglobus fulgidus], encoded by AF_0464; cofactors: FAD
   enzyme: 2,3-bis-O-(geranylgeranyl)-sn-glycerol 1-phosphate reductase [Methanosarcina acetivorans], encoded by MA_1484
5. 2,3-bis-O-phytanyl-sn-glycerol 1-phosphate + CTP + H+ => saturated CDP-archaeol + diphosphate (EC 2.7.7.67)
   no enzyme is linked to this step in the database
6. saturated CDP-archaeol + 1D-myo-inositol 3-monophosphate => saturated archaetidylinositol phosphate + CMP + H+ (EC 2.7.8.39)
   enzyme: saturated archaetidylinositol phosphate synthase [Methanothermobacter thermautotrophicus], encoded by MTH1691 (MTH_1691); activated by Mn2+, Mg2+; located in plasma membrane
7. saturated archaetidylinositol phosphate + H2O => saturated archaetidylinositol + phosphate
   enzyme: saturated archaetidylinositol phosphate phosphatase, gene not recorded
8. 2,3-bis-O-(geranylgeranyl)-sn-glycerol 1-phosphate + CTP + H+ => unsaturated CDP-archaeol + diphosphate (EC 2.7.7.67)
   enzyme: unsaturated CDP-archaeol synthase [Methanothermobacter thermautotrophicus], encoded by carS (MTH_832); activated by Mg2+ (allosteric), K+ (allosteric); located in plasma membrane
   enzyme: CDP-archaeol synthase [Archaeoglobus fulgidus], encoded by carS (AF_1740); cofactors: Mg2+
   follows step 3
9. unsaturated CDP-archaeol + 1D-myo-inositol 3-monophosphate => unsaturated archaetidylinositol phosphate + CMP + H+ (EC 2.7.8.-)
   enzyme: unsaturated archaetidylinositol phosphate synthase [Methanothermobacter thermautotrophicus], encoded by MTH1691 (MTH_1691); activated by Mn2+, Mg2+; located in plasma membrane
10. unsaturated archaetidylinositol phosphate + H2O => unsaturated archaetidylinositol + phosphate
   enzyme: unsaturated archaetidylinositol phosphate phosphatase, gene not recorded

Genes (7): egsA, MTH_552, MTH_1098, AF_0464, MA_1484, MTH1691, carS

Pathway name: archaetidylinositol biosynthesis

Identifier: PWY-6350
Pathway class: Phospholipid Biosynthesis
Sub-pathways: C20,20 CDP-archaeol biosynthesis
Expected taxonomic range: Archaea
